Regulator: GBX1 (gastrulation brain homeobox 1)
Species: Homo sapiens
Database: CollecTRI2
Regulator class: DNA-binding transcription factor
Content: signed links from curated resources and from text mining of abstracts (ExTRI2); counts in brackets are statements of an increase or a decrease

Repressed targets (1):
- GBX2 (gastrulation brain homeobox 2): ExTRI2 (0 up, 2 down); PMID 24318815, 32244588
